Organism: Bos taurus
Type: enzyme
General function: Posttranslational modification, protein turnover, chaperones
Specific function: Stimulates the ATPase activity of several Hsp70-type chaperones. This ability is enhanced by iron-binding. The iron-bound form is redox-active and can function as electron carrier. Plays a role in the diphthamide biosynthesis, a post-translational modification of histidine which occurs in translation elongation factor 2 (EEF2) (By similarity).

Pathways:
Peptidyl-diphthamide biosynthesis; Protein modification

Associated metabolites:
Zinc

Protein: DnaJ homolog subfamily C member 24 (gene DNAJC24, UniProt Q0VBY7, BMDBP02519)